Caption: Glycogen deposits in astroglia are a potential source for lactate production. An astroglia‐specific enzyme, glycogen phosphorylase, degrades glycogen deposits in astroglia. In addition to glucose‐derived glucose‐6‐phosphate (pink arrow), glycogen‐derived glucose‐1‐phosphate (green arrow) is metabolized in a glycolytic pathway, producing lactate. When astroglia are cultured under high glucose conditions, the glycogen content and lactate production both increase.
Paper: Metabolic compartmentalization between astroglia and neurons in physiological and pathophysiological conditions of the neurovascular unit. Shinichi Takahashi. Neuropathology. 2020 Apr;40(2):121-137. PMC7187297, F2
Pathway figure: Glycogen deposits in astroglia are a potential source for lactate production
